Ortholog: anaerobic sulfite reductase subunit C
KEGG ortholog K00385
Symbol: asrC

## Reactions catalysed
Hydrogen sulfide + 3 NADP+ + 3 H2O <=> Sulfite + 3 NADPH + 3 H+ (R00858)
Sulfite + 3 NADH + 3 H+ <=> Hydrogen sulfide + 3 NAD+ + 3 H2O (R10146)

## Pathways
Sulfur metabolism (map00920)
Metabolic pathways (map01100)
Microbial metabolism in diverse environments (map01120)

## Cross-references
COG: COG2221

## References
Huang CJ and Barrett EL. Sequence analysis and expression of the Salmonella typhimurium asr operon encoding production of hydrogen sulfide from sulfite. J Bacteriol 173:1544-53 (1991) PMID:1704886
Hensel M et al. The genetic basis of tetrathionate respiration in Salmonella typhimurium. Mol Microbiol 32:275-87 (1999) doi:10.1046/j.1365-2958.1999.01345.x
